YwqL (EndoV), ExoA and PolA act in a novel alternative excision pathway to repair deaminated DNA bases in Bacillus subtilis
YwqL (EndoV), ExoA and PolA act in a novel alternative excision pathway to repair deaminated DNA bases in Bacillus subtilis. Adriana G. Patlán, et al. PLoS One. 2019;14(2):e0211653. PMC6364969, F9

(1) BsEndoV incises the second phospodiester bond downstream from a deaminated base or an AP site. Post-incision events are dependent on the type of damage. (2) BsEndoV performs a second incision at the 5' side of the lesion when the deaminated bases are Hx or X, directly allowing DNA extension by BsPolA. (3) Processing of U or an AP site initiated by BsEndoV requires the subsequent activity of BsExoA before a BsPolA-dependent DNA synthesis step. In both cases, a DNA ligase would be necessary to complete the AER events.
